A KEGG ortholog group

Functional classification
KEGG Orthology (KO) > Brite Hierarchies > Protein families: genetic information processing > Chaperones and folding catalysts
KEGG Orthology (KO) > Brite Hierarchies > Protein families: genetic information processing > Membrane trafficking
Enzymes > 5. Isomerases > 5.3  Intramolecular oxidoreductases > 5.3.4  Transposing S-S bonds > 5.3.4.1  protein disulfide-isomerase
Chaperones and folding catalysts > Protein folding catalysts > Protein disulfide isomerase
Membrane trafficking > Endoplasmic reticulum (ER) - Golgi transport > Forward pathways > PDI family proteins

The ortholog described above: protein disulfide-isomerase A2
KEGG ortholog K09581
Symbol: PDIA2
EC: 5.3.4.1

Genes in model organisms
Homo sapiens (human): PDIA2
Mus musculus (house mouse): Pdia2
Rattus norvegicus (rat): Pdia2
Danio rerio (zebrafish): pdia2

Cross-references
GO: 0003756

References
Fu XM and Zhu BT. Human pancreas-specific protein disulfide isomerase homolog (PDIp) is an intracellular estrogen-binding protein that modulates estrogen levels and actions in target cells. J Steroid Biochem Mol Biol 115:20-9 (2009) doi:10.1016/j.jsbmb.2009.02.008
